antibiotic-JI-20A:2-oxoglutarate aminotransferase
KEGG reaction R11297

## Equation
6'-Oxogentamicin X2 + L-Glutamate <=> Antibiotic JI-20A + 2-Oxoglutarate

## Compounds
* L-Glutamate (C00025, C5H9NO4)
* 2-Oxoglutarate (C00026, C5H6O5)
* Antibiotic JI-20A (C17704, C19H39N5O9)
* 6'-Oxogentamicin X2 (C21267, C19H36N4O10)

## Substrate-product pairs
* L-Glutamate / 2-Oxoglutarate (RC00006)
* Antibiotic JI-20A / 6'-Oxogentamicin X2 (RC02401)

## Pathways
* Neomycin, kanamycin and gentamicin biosynthesis (map00524)
* Biosynthesis of secondary metabolites (map01110)

## Enzymes
* (EC 2.6.1.-)

## Orthologs
* JI-20A/JI-20Ba transaminase (genB1, gacK, K20596)
